EC 1.21.3.1: isopenicillin-N synthase (BRENDA) (part 2 of 2)
Reaction: N-[(5S)-5-amino-5-carboxypentanoyl]-L-cysteinyl-D-valine + O2 = isopenicillin N + 2 H2O

Daruzzaman, A.; Clifton, I.J.; Adlington, R.M.; Baldwin, J.E.; Rutledge, P.J. Unexpected oxidation of a depsipeptide substrate analogue in crystalline isopenicillin N synthase (2006), Chembiochem, 7, 351-358.
Organisms: Aspergillus nidulans
Protein: ipnA (P05326)
Substrates and products: delta-(L-alpha-aminoadipoyl)-(3R)-methyl-L-cysteine D-alpha hydroxyvaleryl ester + O2 -> ? + H2O
Crystal structure: in complex with substrate analogue delta-(L-alpha-aminoadipoyl)-(3R)-methyl-L-cysteine D-alpha hydroxyvaleryl ester, crystallization with anaerobic conditions and exposure of crystals to oxygen giving a hydroxymethyl/ene product. Discussion of steric and electronic effects around the valinyl isopropyl side chain of the enzymes active side

Gidijala, L.; Bovenberg, R.A.; Klaassen, P.; van der Klei, I.J.; Veenhuis, M.; Kiel, J.A. Production of functionally active Penicillium chrysogenum isopenicillin N synthase in the yeast Hansenula polymorpha (2008), BMC Biotechnol., 8, 29.
Organisms: Penicillium chrysogenum
Natural substrates and products: in Penicillium chrysogenum, the enzymes involved in penicillin production are compartmentalized in the cytosol and in microbodies
Localisation: cytosol; microbody
Cloning: functional expression in the cytosol of yeast Hansenula polymorpha, best at 25°C or 30°C growth temperature, at 37°C the recombinant protein is not stable, optimization of culture conditions, overview
Names used: IPNS; isopenicillin N synthase belongs to a class of non-heme ferrous iron dependent oxidoreductases

Brown, C.D.; Neidig, M.L.; Neibergall, M.B.; Lipscomb, J.D.; Solomon, E.I. VTVH-MCD and DFT studies of thiolate bonding to [FeNO]7/[FeO2]8 complexes of isopenicillin N synthase: substrate determination of oxidase versus oxygenase activity in non-heme Fe enzymes (2007), J. Am. Chem. Soc., 129, 7427-7438.
Organisms: Streptomyces microflavus
Natural substrates and products: N-[(5S)-5-amino-5-carboxypentanoyl]-L-cysteinyl-D-valine + O2 -> isopenicillin + H2O
Substrates and products: N-[(5S)-5-amino-5-carboxypentanoyl]-L-cysteinyl-D-valine + O2 -> isopenicillin + H2O (the enzyme catalyzes the four electron oxidative double ring closure of its substrate)
Metals and ions: Fe2+ (IPNS is a unique mononuclear non-heme Fe enzyme, the enzyme contains [FeNO]7/[FeO2]8 complexes, combination of spectroscopic techniques including EPR, absorbance, circular dichroism, magnetic CD, and variable temperature, variable-field MCD studies of thiolate bonding and the cofactor electronic structure, computational methods and modeling, overview)
Cloning: overexpression in Escherichia coli K12 strain JM109 in inclusion bodies
Purification: recombinant, solubilized enzyme
Renaturation: dissolution of the recombinant enzyme from Escherichia coli inclusion bodies with 7 M urea containing 20 mM DTT, 30 mM glycine, pH 10.0, requires vigorous stirring for over 2 hours at room temperature
Names used: IPNS

Lundberg, M.; Siegbahn, P.E.; Morokuma, K. The mechanism for isopenicillin N synthase from density-functional modeling highlights the similarities with other enzymes in the 2-His-1-carboxylate family (2008), Biochemistry, 47, 1031-1042.
Organisms: Aspergillus nidulans
Protein: inital coordinates for computational calculations are taken from X-ray structure 1BLZ
Natural substrates and products: L-alpha-aminoadipoyl-L-cysteinyl-D-valine + O2 -> ? + H2O
Metals and ions: Iron
Variants: D216E (mutant, retains 1% activity)
Application: medicine (isopenicillin N synthase is a potential target in the design of novel antibiotic compounds)
Names used: IPNS; isopenicillin N synthase

Ge, W.; Clifton, I.J.; Howard-Jones, A.R.; Stok, J.E.; Adlington, R.M.; Baldwin, J.E.; Rutledge, P.J. Structural studies on the reaction of isopenicillin N synthase with a sterically demanding depsipeptide substrate analogue (2009), ChemBioChem, 10, 2025-2031.
Organisms: Aspergillus nidulans
Protein: ipnA (P05326)
Natural substrates and products: delta-L-alpha-aminoadipoyl-L-cysteinyl-D-valine + O2 -> isopenicillin N + 2 H2O
Substrates and products: N6-[(1R,2S)-1-([[(1R)-1-carboxy-2-methylpropyl]oxy]carbonyl)-2-sulfanylpropyl]-6-oxo-L-lysine + O2 -> ? + H2O (substrate analogue)
Metals and ions: Iron
Crystal structure: the crystal structures of isopenicillin N synthase in complex with gamma-(L-alpha-aminoadipoyl)-(3S-methyl)-L-cysteine D-alpha-hydroxyisovaleryl ester and FeII exposed to O2 and unexposed to O2 are solved to resolutions of 2.2 and 1.65 A, respectively
Names used: IPNS; isopenicillin N synthase

Ge, W.; Clifton, I.J.; Stok, J.E.; Adlington, R.M.; Baldwin, J.E.; Rutledge, P.J. Isopenicillin N synthase mediates thiolate oxidation to sulfenate in a depsipeptide substrate analogue: implications for oxygen binding and a link to nitrile hydratase? (2008), J. Am. Chem. Soc., 130, 10096-10102.
Organisms: Aspergillus nidulans
Natural substrates and products: L-alpha-aminoadipoyl-L-cysteinyl-D-valine + O2 -> isopenicillin N + 2 H2O
Substrates and products: delta-L-alpha-aminoadipoyl-L-cysteine (1-(S)-carboxy-2-thiomethyl)ethyl ester + O2 substrate analogue; products: ? + H2O; L-alpha-aminoadipoyl-L-cysteinyl-D-valine + O2 -> isopenicillin N + 2 H2O; iron-mediated conversion of metal-bound thiolate to sulfenate in crystallographic studies; products: (not stated)
Metals and ions: Iron
Crystal structure: the crystal structures of isopenicillin N synthase in complex with L-alpha-aminoadipoyl-L-cysteine (1-(S)-carboxy-2-thiomethyl)ethyl ester and FeII exposed to O2 and unexposed to O2 are determined to 1.4 and 1.8 A resolutions, respectively
Names used: IPNS; isopenicillin N synthase

Liras, P.; Demain, A.L. Enzymology of beta-lactam compounds with cephem structure produced by actinomycete (2009), Methods Enzymol., 458, 401-429.
Organisms: Actinomyces sp.
Natural substrates and products: adipyl-L-cysteinyl-D-valine + ? -> N-(4-carboxybutyl)penicillin + 2 H2O; N-[(5S)-5-amino-5-carboxypentanoyl]-L-cysteinyl-D-valine + O2 -> isopenicillin N + 2 H2O (IPNSs are nonheme iron-dependent oxygenases that catalyze cyclization); phenylacetyl-L-cysteinyl-D-valine + O2 -> penicillin G + 2 H2O
Metals and ions: Fe2+ (IPNS is iron-dependent)
Activators (+): ascorbate (reducing agent stimulates IPNS activity); DTT (reducing agent stimulates IPNS activity)
Inhibitors (-): Co2+ (inhibition of IPNS activity); Mn2+ (inhibition of IPNS activity); N-ethylmaleimide (thiol-specific inhibitor of IPNS); Zn2+ (inhibition of IPNS activity)
KM: for N-[(5S)-5-amino-5-carboxypentanoyl]-L-cysteinyl-D-valine (Km values for ACV exhibit for different cyclases are on the order of 0.2-0.3 mM); 0.18 mM for N-[(5S)-5-amino-5-carboxypentanoyl]-L-cysteinyl-D-valine; 3.6 mM for phenylacetyl-L-cysteinyl-D-valine
Variants: Q230L (mutant of IPNS shows diminished enzyme activity, residue is highly conserved among dioxygenases and proximal to the active site, is the fourth ligand for the Fe2+ atom)
Crystal structure: crystal structure of the enzyme reveals that the active site of IPNS is buried in a characteristic jelly-roll motif that has been found in other oxygenases
Cloning: expressed in Escherichia coli
Purification: gel filtration
Application: biotechnology (production of beta-lactam antibiotics)
Names used: IPN cyclase; IPN synthase; IPNS; isopenicillin N synthase

Brown-Marshall, C.D.; Diebold, A.R.; Solomon, E.I. Reaction coordinate of isopenicillin N synthase: oxidase versus oxygenase activity (2010), Biochemistry, 49, 1176-1182.
Organisms: Aspergillus nidulans
Reaction and mechanism: N-[(5S)-5-amino-5-carboxypentanoyl]-L-cysteinyl-D-valine + O2 = isopenicillin N + 2 H2O (the hydroperoxide-ferrous intermediate, formed by O2-activated H atom abstraction from the substrate, can exploit different reaction pathways and interactions with the substrate govern the final pathway)
Substrates and products: delta-(L-alpha-aminoadipoyl)-L-cysteinyl-D-alpha-hydroxyisovaleryl ester + O2 -> ? (for this substrate analogue (ACOV) lacking an amide nitrogen IPNS exhibits oxygenase activity); delta-L-alpha-aminoadipoyl-L-cysteinyl-D-valine + O2 -> isopenicillin N + 2 H2O (for the native substrate IPNS shows oxidase activity)
Names used: IPNS; isopenicillin N synthase

Douma, R.D.; Verheijen, P.J.; de Laat, W.T.; Heijnen, J.J.; van Gulik, W.M. Dynamic gene expression regulation model for growth and penicillin production in Penicillium chrysogenum (2010), Biotechnol. Bioeng., 106, 608-618.
Organisms: Penicillium chrysogenum
Reaction and mechanism: N-[(5S)-5-amino-5-carboxypentanoyl]-L-cysteinyl-D-valine + O2 = isopenicillin N + 2 H2O (isopenicillin-N synthase is the main rate-limiting enzyme for penicillin-G biosynthesis)
Expression: a developed gene regulation model predicts the expression of this rate limiting enzyme based on glucose repression, fast decay of the mRNA encoding for the enzyme as well as the decay of the enzyme itself
Names used: IPNS; isopenicillin-N synthase

Clifton, I.J.; Ge, W.; Adlington, R.M.; Baldwin, J.E.; Rutledge, P.J. The crystal structure of isopenicillin N synthase with delta-(L-alpha-aminoadipoyl)-L-cysteinyl-D-methionine reveals thioether coordination to iron (2011), Arch. Biochem. Biophys., 516, 103-107.
Organisms: Aspergillus nidulans, Aspergillus nidulans ATCC 38163
Protein: ipnA (P05326) [Aspergillus nidulans, Aspergillus nidulans ATCC 38163]
Inhibitors (-): delta-(L-alpha-aminoadipoyl)-L-cysteinyl-D-methionine (substrate analogue, which incorporates a thioether in place of the valinyl sidechain. Crystal structure of the enzyme in complex with the compound and Fe(II) at 1.40 A resolution reveals that the compound binds in the active site such that the sulfur atom of the methionine thioether binds to iron in the oxygen binding site at a distance of 2.57 A. The sulfur of the cysteinyl thiolate sits 2.36 A from the metal) [Aspergillus nidulans]
Crystal structure: crystal structure of the enzyme in complex with substrate analoge delta-(L-alpha-aminoadipoyl)-L-cysteinyl-D-methionine and Fe(II) at 1.40 A resolution reveals that the compound binds in the active site such that the sulfur atom of the methionine thioether binds to iron in the oxygen binding site at a distance of 2.57 A. The sulfur of the cysteinyl thiolate sits 2.36 A from the metal [Aspergillus nidulans]

Daruzzaman, A.; Clifton, I.J.; Adlington, R.M.; Baldwin, J.E.; Rutledge, P.J. The interaction of isopenicillin N synthase with homologated substrate analogues delta-(L-alpha-aminoadipoyl)-L-homocysteinyl-D-Xaa characterised by protein crystallography (2013), ChemBioChem, 14, 599-606.
Organisms: Aspergillus nidulans, Aspergillus nidulans ATCC 38163
Protein: ipnA (P05326) [Aspergillus nidulans, Aspergillus nidulans ATCC 38163]
Substrates and products: delta-(L-alpha-aminoadipoyl)-L-homocysteinyl-D-cysteine + O2 -> (4S,7S)-7-[[(5S)-5-amino-5-carboxypentanoyl]amino]-6-oxohexahydropyrrolo[2,1-c][1,2,4]dithiazine-4-carboxylic acid + 2 H2O (product: product is a bicyclic gamma-lactam disulfide) [Aspergillus nidulans, Aspergillus nidulans ATCC 38163]; delta-(L-alpha-aminoadipoyl)-L-homocysteinyl-D-valine + O2 -> (2S)-2-amino-6-([(3S)-1-[(1R)-1-carboxy-2-methylpropyl]-5-hydroxy-2-oxopyrrolidin-3-yl]mino)-6-oxohexanoic acid + ? (product: enzyme converts the homologated tripeptides delta-(L-alpha-aminoadipoyl)-L-homocysteinyl-D-valine and delta-(L-alpha-aminoadipoyl)-L-homocysteinyl-D-allylglycine into monocyclic hydroxy-lactam products, suggesting that the additional methylene unit in these substrates induces conformational changes that preclude second ring closure after initial lactam formation) [Aspergillus nidulans, Aspergillus nidulans ATCC 38163]; delta-(L-alpha-aminoadipoyl)-L-homocysteinyl-delta-S-methylcysteine + O2 -> ? (product: enzyme converts the homologated tripeptides delta-(L-alpha-aminoadipoyl)-L-homocysteinyl-D-valine and delta-(L-alpha-aminoadipoyl)-L-homocysteinyl-D-allylglycine into monocyclic hydroxy-lactam products, suggesting that the additional methylene unit in these substrates induces conformational changes that preclude second ring closure after initial lactam formation) [Aspergillus nidulans, Aspergillus nidulans ATCC 38163]
Crystal structure: in complex with substrate homologues delta-(L-alpha-aminoadipoyl)-L-homocysteinyl-D-valine and delta-(L-alpha-aminoadipoyl)-L-homocysteinyl-delta-S-methylcysteine. The complex with Fe(II) and delta-(L-alpha-aminoadipoyl)-L-homocysteinyl-D-valine shows diffuse electron density for several regions of the substrate, revealing considerable conformational freedom within the active site. The substrate is more clearly resolved in the complex delta-(L-alpha-aminoadipoyl)-L-homocysteinyl-delta-S-methylcysteine by virtue of thioether coordination to iron. delta-(L-alpha-aminoadipoyl)-L-homocysteinyl-delta-S-methylcysteine occupies two distinct conformations, both distorted relative to the natural substrate (L-alha-aminoadipoyl)-L-cysteinyl-D-valine, in order to accommodate the extra methylene group in the second residue [Aspergillus nidulans]

Clifton, I.J.; Ge, W.; Adlington, R.M.; Baldwin, J.E.; Rutledge, P.J. The crystal structure of an isopenicillin N synthase complex with an ethereal substrate analogue reveals water in the oxygen binding site (2013), FEBS Lett., 587, 2705-2709.
Organisms: Aspergillus nidulans, Aspergillus nidulans ATCC 38163
Protein: ipnA (P05326) [Aspergillus nidulans, Aspergillus nidulans ATCC 38163]
Substrates and products: delta-(L-alpha-aminoadipoyl)-L-cysteinyl-O-methyl-D-allo-threonine + O2 -> (2S,3S,5R,6R)-6-[[(5S)-5-amino-5-carboxypentanoyl]amino]-3-methoxy-3-methyl-7-oxo-4-thia-1-azabicyclo[3.2.0]heptane-2-carboxylic acid + 2 H2O (product: product is a bioactive penam. Epimeric delta-(L-alpha-aminoadipoyl)-L-cysteinyl-O-methyl-D-threonine is not turned over by the enzyme) [Aspergillus nidulans, Aspergillus nidulans ATCC 38163]
Inhibitors (-): delta-(L-alpha-aminoadipoyl)-L-cysteinyl-O-methyl-D-threonine (substrate analogue, not turned over by IPNS) [Aspergillus nidulans]
Crystal structure: in complex with substrat analogue delta-(L-alpha-aminoadipoyl)-L-cysteinyl-O-methyl-D-threonine and Fe(II). Structure reveals an additional water molecule bound to the active site metal, held by hydrogen-bonding to the ether oxygen atom of the substrate analogue [Aspergillus nidulans]

Roelofs, D.; Timmermans, M.J.; Hensbergen, P.; van Leeuwen, H.; Koopman, J.; Faddeeva, A.; Suring, W.; de Boer, T.E.; Marien, J.; Boer, R.; Bovenberg, R.; van Straalen, N.M. A functional isopenicillin N synthase in an animal genome (2013), Mol. Biol. Evol., 30, 541-548.
Organisms: Folsomia candida
Protein: IPNS (K9MVH8)
Substrates and products: delta-L-alpha-aminoadipoyl-L-cysteinyl-D-valine + O2 -> ?
Names used: IPNS

McNeill, L.A.; Brown, T.J.N.; Sami, M.; Clifton, I.J.; Burzlaff, N.I.; Claridge, T.D.W.; Adlington, R.M.; Baldwin, J.E.; Rutledge, P.J.; Schofield, C.J. Terminally truncated isopenicillin N synthase generates a dithioester product evidence for a thioaldehyde intermediate during catalysis and a new mode of reaction for non-heme iron oxidases (2017), Chemistry, 23, 12815-12824 .
Organisms: Aspergillus nidulans, Aspergillus nidulans ATCC 38163
Protein: ipnA (P05326) [Aspergillus nidulans, Aspergillus nidulans ATCC 38163]
Natural substrates and products: N-[(5S)-5-amino-5-carboxypentanoyl]-L-cysteinyl-D-valine + O2 -> isopenicillin N + H2O [Aspergillus nidulans, Aspergillus nidulans ATCC 38163]
Substrates and products: delta-(L-alpha-aminoadipoyl)-L-cysteine D-alpha-hydroxyisovaleryl ester + O2 -> (2S)-2-amino-6-([(2R)-1-[(1S)-1-carboxy-2-methylpropoxy]-1,3-dioxo-3-sulfanylpropan-2-yl]amino)-6-oxohexanoic acid + H2O [Aspergillus nidulans, Aspergillus nidulans ATCC 38163]; delta-(L-alpha-aminoadipoyl)-L-cysteine D-alpha-hydroxyisovaleryl ester + O2 -> ? [Aspergillus nidulans, Aspergillus nidulans ATCC 38163]; L-delta-(alpha-aminoadipoyl)-L-cysteinyl-glycine + O2 -> (2S)-2-amino-6-([(2S)-1-[(carboxymethyl)amino]-3,3-dihydroxy-1-oxopropan-2-yl]amino)-6-oxohexanoic acid + H2O [Aspergillus nidulans, Aspergillus nidulans ATCC 38163]; L-delta-(alpha-aminoadipoyl)-L-cysteinyl-glycine + O2 -> ? [Aspergillus nidulans, Aspergillus nidulans ATCC 38163]
Metals and ions: Fe2+ (dependent on) [Aspergillus nidulans]
Variants: K98E (the mutant shows about 8% of wild type activity) [Aspergillus nidulans]; L223I (the mutant shows about 33% of wild type activity) [Aspergillus nidulans]; L223V (the mutant shows about 33% of wild type activity) [Aspergillus nidulans]; L231I (the mutant shows about 35% of wild type activity) [Aspergillus nidulans]; L231T (inactive) [Aspergillus nidulans]; L231V (the mutant shows about 25% of wild type activity) [Aspergillus nidulans]; P283A (the mutant shows about 12% of wild type activity) [Aspergillus nidulans]; P283I (the mutant shows about 10% of wild type activity) [Aspergillus nidulans]; P283L (inactive) [Aspergillus nidulans]; P283V (the mutant shows about 9% of wild type activity) [Aspergillus nidulans]; V272T (the mutant shows about 27% of wild type activity) [Aspergillus nidulans]
Purification: Sepharose S75 gel filtration and MonoQ resin column chromatography [Aspergillus nidulans]
Names used: IPNS [Aspergillus nidulans]; isopenicillin N synthase [Aspergillus nidulans]

Wang, H.; Pan, Y.; Hu, P.; Zhu, Y.; Li, J.; Jiang, X.; Liu, G. The autophagy-related gene Acatg1 is involved in conidiation and cephalosporin production in Acremonium chrysogenum (2014), Fungal Genet. Biol., 69, 65-74 .
Organisms: Acremonium chrysogenum, Acremonium chrysogenum 3.3795
Natural substrates and products: N-[(5S)-5-amino-5-carboxypentanoyl]-L-cysteinyl-D-valine + O2 -> isopenicillin N + H2O [Acremonium chrysogenum, Acremonium chrysogenum 3.3795]
Function: metabolism (the enzyme is involved in cephalosporin biosynthesis) [Acremonium chrysogenum]
Expression: down-regulated (the quantity of the enzyme in wild type decreases drastically from 5 days fermentation when autophagy is induced) [Acremonium chrysogenum]
Cloning: expressed in Escherichia coli BL21(DE3) cells [Acremonium chrysogenum]
Purification: Ni-NTA agarose column chromatography [Acremonium chrysogenum]
Names used: IPNS [Acremonium chrysogenum]; isopenicillin N synthase [Acremonium chrysogenum]; PcbC [Acremonium chrysogenum]

Tamanaha, E.; Zhang, B.; Guo, Y.; Chang, W.C.; Barr, E.W.; Xing, G.; St Clair, J.; Ye, S.; Neese, F.; Bollinger, J.M.; Krebs, C. Spectroscopic evidence for the Two C-H-cleaving intermediates of Aspergillus nidulans isopenicillin N synthase (2016), J. Am. Chem. Soc., 138, 8862-8874 .
Organisms: Aspergillus nidulans
Natural substrates and products: N-[(5S)-5-amino-5-carboxypentanoyl]-L-cysteinyl-D-valine + O2 -> isopenicillin N + H2O
Metals and ions: Fe2+ (required)
Names used: IPNS; isopenicillin N synthase

Francis, W.R.; Shaner, N.C.; Christianson, L.M.; Powers, M.L.; Haddock, S.H. Occurrence of isopenicillin-N-synthase homologs in bioluminescent ctenophores and implications for coelenterazine biosynthesis (2015), PLoS ONE, 10, e0128742 .
Organisms: Acremonium chrysogenum, Amycolatopsis lactamdurans, Aspergillus nidulans, Aspergillus nidulans ATCC 38163, Crassostrea gigas, Flavobacterium sp. SC 12154, Gordonia rubripertincta, Gordonia rubripertincta NBRC 101908, Mycolicibacterium phlei, Mycolicibacterium phlei RIVM601174, Lysobacter lactamgenus, Penicillium chrysogenum, Streptomyces cattleya, Streptomyces clavuligerus, Streptomyces clavuligerus ATCC 27064, Streptomyces griseus, Streptomyces jumonjinensis, Streptomyces microflavus
Protein: PCBC (P05189) [Acremonium chrysogenum]; pcbC (P27744) [Amycolatopsis lactamdurans]; ipnA (P05326) [Aspergillus nidulans, Aspergillus nidulans ATCC 38163]; K1QF46 [Crassostrea gigas]; pcbC (P16020) [Flavobacterium sp. SC 12154]; pcbC (Q48739) [Lysobacter lactamgenus]; ipnA (P08703) [Penicillium chrysogenum]; pcbC (Q53932) [Streptomyces cattleya]; pcbC (P10621) [Streptomyces clavuligerus, Streptomyces clavuligerus ATCC 27064]; pcbC (Q54243) [Streptomyces griseus]; pcbC (P18286) [Streptomyces jumonjinensis]; pcbC (P12438) [Streptomyces microflavus]
Natural substrates and products: N-[(5S)-5-amino-5-carboxypentanoyl]-L-cysteinyl-D-valine + O2 -> isopenicillin N + H2O [Mycolicibacterium phlei, Gordonia rubripertincta, Aspergillus nidulans, Streptomyces microflavus, Streptomyces cattleya, Penicillium chrysogenum, Acremonium chrysogenum, Amycolatopsis lactamdurans, Crassostrea gigas, Streptomyces clavuligerus, Lysobacter lactamgenus, Flavobacterium sp. SC 12154, Streptomyces griseus, Streptomyces jumonjinensis, Mycolicibacterium phlei RIVM601174, Aspergillus nidulans ATCC 38163, Streptomyces clavuligerus ATCC 27064, Gordonia rubripertincta NBRC 101908]
Names used: IPNS [Mycolicibacterium phlei, Gordonia rubripertincta, Aspergillus nidulans, Streptomyces microflavus, Streptomyces cattleya, Penicillium chrysogenum, Acremonium chrysogenum, Amycolatopsis lactamdurans, Crassostrea gigas, Streptomyces clavuligerus, Lysobacter lactamgenus, Flavobacterium sp. SC 12154, Streptomyces griseus, Streptomyces jumonjinensis]; isopenicillin-N-synthase [Mycolicibacterium phlei, Gordonia rubripertincta, Aspergillus nidulans, Streptomyces microflavus, Streptomyces cattleya, Penicillium chrysogenum, Acremonium chrysogenum, Amycolatopsis lactamdurans, Crassostrea gigas, Streptomyces clavuligerus, Lysobacter lactamgenus, Flavobacterium sp. SC 12154, Streptomyces griseus, Streptomyces jumonjinensis]

Kurzatkowski, W.; Staniszewska, M.; Bondaryk, M.; Gebska-Kuczerowska, A. Compartmentalization in penicillin G biosynthesis by Penicillium chrysogenum PQ-96 (2014), Pol. J. Microbiol., 63, 399-408 .
Organisms: Penicillium chrysogenum, Penicillium chrysogenum PQ-96
Natural substrates and products: N-[(5S)-5-amino-5-carboxypentanoyl]-L-cysteinyl-D-valine + O2 -> isopenicillin N + H2O [Penicillium chrysogenum, Penicillium chrysogenum PQ-96]
Localisation: cytosol [Penicillium chrysogenum]
Names used: IPNS [Penicillium chrysogenum]; isopenicillin N synthase [Penicillium chrysogenum]